A KEGG ortholog group

Diseases
Williams-Beuren syndrome (H01439)

Functional classification
KEGG Orthology (KO) > Brite Hierarchies > Protein families: genetic information processing > Messenger RNA biogenesis
KEGG Orthology (KO) > Brite Hierarchies > Protein families: genetic information processing > Translation factors
Messenger RNA biogenesis > Eukaryotic type > mRNA surveillance and transport factors > Transport factors > eIF4F and regulatory proteins
Translation factors > Eukaryotic type > Initiation factors > eIF-4

This ortholog is translation initiation factor 4H.
KEGG ortholog K24086
Symbol: EIF4H

Genes in model organisms
Homo sapiens (human): EIF4H
Mus musculus (house mouse): Eif4h
Drosophila melanogaster (fruit fly): eIF4H2, eIF4H1
Rattus norvegicus (rat): Eif4h
Danio rerio (zebrafish): eif4h

Cross-references
GO: 0003743

References
Osborne LR et al. Identification of genes from a 500-kb region at 7q11.23 that is commonly deleted in Williams syndrome patients. Genomics 36:328-36 (1996) PMID:8812460
